# RNF31
Organism: Homo sapiens
Identifier: Q96EP0
Protein name: E3 ubiquitin-protein ligase RNF31

Regulation collected from pathway and interaction resources:
1. BIRC6+RPS27A complex activates RNF31 [SIGNOR; PMID 34199813]
2. BIRC6+UBA52 complex activates RNF31 [SIGNOR; PMID 34199813]
3. BIRC6+UBB complex activates RNF31 [SIGNOR; PMID 34199813]
4. BIRC6+UBC complex activates RNF31 [SIGNOR; PMID 34199813]
5. CASP1 (Caspase-1) inhibits RNF31 [SIGNOR; PMID 32122970]
6. CASP8 (Caspase-8) inhibits RNF31 [SIGNOR; PMID 32122970]
7. RPS27A+UBE2A complex activates RNF31 [SIGNOR; PMID 34199813]
8. RPS27A+UBE2B complex activates RNF31 [SIGNOR; PMID 34199813]
9. RPS27A+UBE2C complex activates RNF31 [SIGNOR; PMID 34199813]
10. RPS27A+UBE2D1 complex activates RNF31 [SIGNOR; PMID 34199813]
11. RPS27A+UBE2D2 complex activates RNF31 [SIGNOR; PMID 34199813]
12. RPS27A+UBE2D3 complex activates RNF31 [SIGNOR; PMID 34199813]
13. RPS27A+UBE2D4 complex activates RNF31 [SIGNOR; PMID 34199813]
14. RPS27A+UBE2E1 complex activates RNF31 [SIGNOR; PMID 34199813]
15. RPS27A+UBE2E2 complex activates RNF31 [SIGNOR; PMID 34199813]
16. RPS27A+UBE2E3 complex activates RNF31 [SIGNOR; PMID 34199813]
17. RPS27A+UBE2G1 complex activates RNF31 [SIGNOR; PMID 34199813]
18. RPS27A+UBE2G2 complex activates RNF31 [SIGNOR; PMID 34199813]
19. RPS27A+UBE2H complex activates RNF31 [SIGNOR; PMID 34199813]
20. RPS27A+UBE2I complex activates RNF31 [SIGNOR; PMID 34199813]
21. RPS27A+UBE2J1 complex activates RNF31 [SIGNOR; PMID 34199813]
22. RPS27A+UBE2J2 complex activates RNF31 [SIGNOR; PMID 34199813]
23. RPS27A+UBE2K complex activates RNF31 [SIGNOR; PMID 34199813]
24. RPS27A+UBE2L3 complex activates RNF31 [SIGNOR; PMID 34199813]
25. RPS27A+UBE2L5 complex activates RNF31 [SIGNOR; PMID 34199813]
26. RPS27A+UBE2L6 complex activates RNF31 [SIGNOR; PMID 34199813]
27. RPS27A+UBE2M complex activates RNF31 [SIGNOR; PMID 34199813]
28. RPS27A+UBE2N complex activates RNF31 [SIGNOR; PMID 34199813]
29. RPS27A+UBE2NL complex activates RNF31 [SIGNOR; PMID 34199813]
30. RPS27A+UBE2Q1 complex activates RNF31 [SIGNOR; PMID 34199813]
31. RPS27A+UBE2Q2 complex activates RNF31 [SIGNOR; PMID 34199813]
32. RPS27A+UBE2R2 complex activates RNF31 [SIGNOR; PMID 34199813]
33. RPS27A+UBE2S complex activates RNF31 [SIGNOR; PMID 34199813]
34. RPS27A+UBE2T complex activates RNF31 [SIGNOR; PMID 34199813]
35. RPS27A+UBE2U complex activates RNF31 [SIGNOR; PMID 34199813]
36. RPS27A+UBE2V1 complex activates RNF31 [SIGNOR; PMID 34199813]
37. RPS27A+UBE2V2 complex activates RNF31 [SIGNOR; PMID 34199813]
38. RPS27A+UBE2W complex activates RNF31 [SIGNOR; PMID 34199813]
39. RPS27A+UBE2Z complex activates RNF31 [SIGNOR; PMID 34199813]
40. UBA52+UBE2A complex activates RNF31 [SIGNOR; PMID 34199813]
41. UBA52+UBE2B complex activates RNF31 [SIGNOR; PMID 34199813]
42. UBA52+UBE2C complex activates RNF31 [SIGNOR; PMID 34199813]
43. UBA52+UBE2D1 complex activates RNF31 [SIGNOR; PMID 34199813]
44. UBA52+UBE2D2 complex activates RNF31 [SIGNOR; PMID 34199813]
45. UBA52+UBE2D3 complex activates RNF31 [SIGNOR; PMID 34199813]
46. UBA52+UBE2D4 complex activates RNF31 [SIGNOR; PMID 34199813]
47. UBA52+UBE2E1 complex activates RNF31 [SIGNOR; PMID 34199813]
48. UBA52+UBE2E2 complex activates RNF31 [SIGNOR; PMID 34199813]
49. UBA52+UBE2E3 complex activates RNF31 [SIGNOR; PMID 34199813]
50. UBA52+UBE2G1 complex activates RNF31 [SIGNOR; PMID 34199813]
51. UBA52+UBE2G2 complex activates RNF31 [SIGNOR; PMID 34199813]
52. UBA52+UBE2H complex activates RNF31 [SIGNOR; PMID 34199813]
53. UBA52+UBE2I complex activates RNF31 [SIGNOR; PMID 34199813]
54. UBA52+UBE2J1 complex activates RNF31 [SIGNOR; PMID 34199813]
55. UBA52+UBE2J2 complex activates RNF31 [SIGNOR; PMID 34199813]
56. UBA52+UBE2K complex activates RNF31 [SIGNOR; PMID 34199813]
57. UBA52+UBE2L3 complex activates RNF31 [SIGNOR; PMID 34199813]
58. UBA52+UBE2L5 complex activates RNF31 [SIGNOR; PMID 34199813]
59. UBA52+UBE2L6 complex activates RNF31 [SIGNOR; PMID 34199813]
60. UBA52+UBE2M complex activates RNF31 [SIGNOR; PMID 34199813]
61. UBA52+UBE2N complex activates RNF31 [SIGNOR; PMID 34199813]
62. UBA52+UBE2NL complex activates RNF31 [SIGNOR; PMID 34199813]
63. UBA52+UBE2Q1 complex activates RNF31 [SIGNOR; PMID 34199813]
64. UBA52+UBE2Q2 complex activates RNF31 [SIGNOR; PMID 34199813]
65. UBA52+UBE2R2 complex activates RNF31 [SIGNOR; PMID 34199813]
66. UBA52+UBE2S complex activates RNF31 [SIGNOR; PMID 34199813]
67. UBA52+UBE2T complex activates RNF31 [SIGNOR; PMID 34199813]
68. UBA52+UBE2U complex activates RNF31 [SIGNOR; PMID 34199813]
69. UBA52+UBE2V1 complex activates RNF31 [SIGNOR; PMID 34199813]
70. UBA52+UBE2V2 complex activates RNF31 [SIGNOR; PMID 34199813]
71. UBA52+UBE2W complex activates RNF31 [SIGNOR; PMID 34199813]
72. UBA52+UBE2Z complex activates RNF31 [SIGNOR; PMID 34199813]
73. UBB+UBE2A complex activates RNF31 [SIGNOR; PMID 34199813]
74. UBB+UBE2B complex activates RNF31 [SIGNOR; PMID 34199813]
75. UBB+UBE2C complex activates RNF31 [SIGNOR; PMID 34199813]
76. UBB+UBE2D1 complex activates RNF31 [SIGNOR; PMID 34199813]
77. UBB+UBE2D2 complex activates RNF31 [SIGNOR; PMID 34199813]
78. UBB+UBE2D3 complex activates RNF31 [SIGNOR; PMID 34199813]
79. UBB+UBE2D4 complex activates RNF31 [SIGNOR; PMID 34199813]
80. UBB+UBE2E1 complex activates RNF31 [SIGNOR; PMID 34199813]
81. UBB+UBE2E2 complex activates RNF31 [SIGNOR; PMID 34199813]
82. UBB+UBE2E3 complex activates RNF31 [SIGNOR; PMID 34199813]
83. UBB+UBE2G1 complex activates RNF31 [SIGNOR; PMID 34199813]
84. UBB+UBE2G2 complex activates RNF31 [SIGNOR; PMID 34199813]
85. UBB+UBE2H complex activates RNF31 [SIGNOR; PMID 34199813]
86. UBB+UBE2I complex activates RNF31 [SIGNOR; PMID 34199813]
87. UBB+UBE2J1 complex activates RNF31 [SIGNOR; PMID 34199813]
88. UBB+UBE2J2 complex activates RNF31 [SIGNOR; PMID 34199813]
89. UBB+UBE2K complex activates RNF31 [SIGNOR; PMID 34199813]
90. UBB+UBE2L3 complex activates RNF31 [SIGNOR; PMID 34199813]
91. UBB+UBE2L5 complex activates RNF31 [SIGNOR; PMID 34199813]
92. UBB+UBE2L6 complex activates RNF31 [SIGNOR; PMID 34199813]
93. UBB+UBE2M complex activates RNF31 [SIGNOR; PMID 34199813]
94. UBB+UBE2N complex activates RNF31 [SIGNOR; PMID 34199813]
95. UBB+UBE2NL complex activates RNF31 [SIGNOR; PMID 34199813]
96. UBB+UBE2Q1 complex activates RNF31 [SIGNOR; PMID 34199813]
97. UBB+UBE2Q2 complex activates RNF31 [SIGNOR; PMID 34199813]
98. UBB+UBE2R2 complex activates RNF31 [SIGNOR; PMID 34199813]
99. UBB+UBE2S complex activates RNF31 [SIGNOR; PMID 34199813]
100. UBB+UBE2T complex activates RNF31 [SIGNOR; PMID 34199813]
101. UBB+UBE2U complex activates RNF31 [SIGNOR; PMID 34199813]
102. UBB+UBE2V1 complex activates RNF31 [SIGNOR; PMID 34199813]
103. UBB+UBE2V2 complex activates RNF31 [SIGNOR; PMID 34199813]
104. UBB+UBE2W complex activates RNF31 [SIGNOR; PMID 34199813]
105. UBB+UBE2Z complex activates RNF31 [SIGNOR; PMID 34199813]
106. UBC+UBE2A complex activates RNF31 [SIGNOR; PMID 34199813]
107. UBC+UBE2B complex activates RNF31 [SIGNOR; PMID 34199813]
108. UBC+UBE2C complex activates RNF31 [SIGNOR; PMID 34199813]
109. UBC+UBE2D1 complex activates RNF31 [SIGNOR; PMID 34199813]
110. UBC+UBE2D2 complex activates RNF31 [SIGNOR; PMID 34199813]
111. UBC+UBE2D3 complex activates RNF31 [SIGNOR; PMID 34199813]
112. UBC+UBE2D4 complex activates RNF31 [SIGNOR; PMID 34199813]
113. UBC+UBE2E1 complex activates RNF31 [SIGNOR; PMID 34199813]
114. UBC+UBE2E2 complex activates RNF31 [SIGNOR; PMID 34199813]
115. UBC+UBE2E3 complex activates RNF31 [SIGNOR; PMID 34199813]
116. UBC+UBE2G1 complex activates RNF31 [SIGNOR; PMID 34199813]
117. UBC+UBE2G2 complex activates RNF31 [SIGNOR; PMID 34199813]
118. UBC+UBE2H complex activates RNF31 [SIGNOR; PMID 34199813]
119. UBC+UBE2I complex activates RNF31 [SIGNOR; PMID 34199813]
120. UBC+UBE2J1 complex activates RNF31 [SIGNOR; PMID 34199813]
121. UBC+UBE2J2 complex activates RNF31 [SIGNOR; PMID 34199813]
122. UBC+UBE2K complex activates RNF31 [SIGNOR; PMID 34199813]
123. UBC+UBE2L3 complex activates RNF31 [SIGNOR; PMID 34199813]
124. UBC+UBE2L5 complex activates RNF31 [SIGNOR; PMID 34199813]
125. UBC+UBE2L6 complex activates RNF31 [SIGNOR; PMID 34199813]
126. UBC+UBE2M complex activates RNF31 [SIGNOR; PMID 34199813]
127. UBC+UBE2N complex activates RNF31 [SIGNOR; PMID 34199813]
128. UBC+UBE2NL complex activates RNF31 [SIGNOR; PMID 34199813]
129. UBC+UBE2Q1 complex activates RNF31 [SIGNOR; PMID 34199813]
130. UBC+UBE2Q2 complex activates RNF31 [SIGNOR; PMID 34199813]
131. UBC+UBE2R2 complex activates RNF31 [SIGNOR; PMID 34199813]
132. UBC+UBE2S complex activates RNF31 [SIGNOR; PMID 34199813]
133. UBC+UBE2T complex activates RNF31 [SIGNOR; PMID 34199813]
134. UBC+UBE2U complex activates RNF31 [SIGNOR; PMID 34199813]
135. UBC+UBE2V1 complex activates RNF31 [SIGNOR; PMID 34199813]
136. UBC+UBE2V2 complex activates RNF31 [SIGNOR; PMID 34199813]
137. UBC+UBE2W complex activates RNF31 [SIGNOR; PMID 34199813]
138. UBC+UBE2Z complex activates RNF31 [SIGNOR; PMID 34199813]
139. Cleavage at Asp348 by CASP1 [SIGNOR; PMID 32122970]; CASP8 [SIGNOR; PMID 32122970]
140. Cleavage at Asp387 by CASP1 [SIGNOR; PMID 32122970]; CASP8 [SIGNOR; PMID 32122970]
141. Binding partners, no direction known: ATN1 [HPRD, SPIKE; PMID 16713569]; ATXN1 [HPRD, IntAct, SPIKE; PMID 16713569, 32814053]; GFI1B [HPRD, SPIKE; PMID 16713569]; OTULIN [BioGRID, ELM, HINT, InnateDB, LMPID, Lit-BM-17; PMID 34545182, 24726323, 24726327, 27591049, 28244869, 24461064, 23708998, 26670046, 28189684]; RBCK1 [DOMINO, HINT, HPRD, InnateDB, IntAct, Lit-BM-17, SPIKE; PMID 17006537, 21455180, 21455181, 22430200, 22791023, 24141947, 28978479, 29997244, 30561431, 33961781, 34755089, 19136968, 29892012, 32814053, 17069764, 20005846, 23032187, 23708998, 24726327, 26525107, 26577923, 26670046]; SHARPIN [DIP, HINT, IntAct, Lit-BM-17; PMID 21455180, 21455181, 22158122, 24141947, 22791023, 23032186, 23104095, 26600301, 28978479, 30561431, 33961781, 34755089, 34965468, 23746843, 24726327, 26670046]; SMAD3 [InnateDB, Lit-BM-17; PMID 21988832]; SPATA2 [ELM, HINT; PMID 27545878, 27591049]; TRAF1 [HINT, InnateDB; PMID 21903422, 25996949, 27893701]; UBA52 [DIP, HINT; PMID 21455181, 22158122]; UBB [DIP, HINT; PMID 21455181, 22158122, 26789245, 33961781]; UBC [DIP, HINT, Lit-BM-17; PMID 21455181, 22158122, 17006537, 20005846, 21455180, 22791023, 23727886, 23986494, 24469399, 25494483, 26789245, 28190767, 28319114, 28978479, 29694895, 30017913, 30901564, 34599178, 35851409, 36631489, 36720498, 24726327]; UBE2D2 [DIP, HINT, IntAct, Lit-BM-17; PMID 26789245, 17006537, 29643511, 30017913, 36631489]; VCP [HINT, InnateDB, LMPID, Lit-BM-17; PMID 24726327, 24461064]

Intercellular roles and location: intracellular
NetPath pathways: Tumor necrosis factor (TNF) alpha